Organism: Homo sapiens

Regulation collected from pathway and interaction resources:
1. Transcription factors without a cited paper, each regulates transcription of [this gene product]: E2F1 [PAZAR, RegNetwork, TRED, DoRothEA confidence A]

Intercellular roles and location: intracellular, transmembrane

Target: YME1L1
Identifier: Q96TA2
Protein name: ATP-dependent zinc metalloprotease YME1L1